Organism: Homo sapiens

Regulation collected from pathway and interaction resources:
CALCA (Calcitonin) acts on [this complex] [CellChatDB; PMID 18599553, 30741933]
CALCA (Calcitonin gene-related peptide 1) acts on [this complex] [CellChatDB; PMID 18599553, 30741933]
CALCB (Calcitonin gene-related peptide 2) acts on [this complex] [CellChatDB; PMID 18599553, 30741933]
ADM (Pro-adrenomedullin) acts on [this complex] [CellChatDB; PMID 33462236]
IAPP (Islet amyloid polypeptide) acts on [this complex] [CellChatDB, CellPhoneDB; PMID 28149534]

Intercellular roles and location: cell surface, plasma membrane, receptor, transmembrane

Target: CALCR+RAMP3
Identifier: complex of O60896_P30988